Ligand: Pla2g5
Organism: Mus musculus
Protein name: Phospholipase A2 group V

Receptors in cell-cell communication lists:
1. Pla2r1 (Secretory phospholipase A2 receptor): listed by CellTalkDB; PMID 24667060